Variant: GLS mutation
KEGG variant 2744v1, Homo sapiens
Type: Loss of function
Gene: GLS  glutaminase kidney isoform, mitochondrial isoform 1 precursor

[Variations]
* mutations; OmimVar: 138280

[Networks]
* Neuroactive ligand signaling (nt06544)

[Diseases]
* Early infantile epileptic encephalopathy (H00606)
* Global developmental delay, progressive ataxia, and elevated glutamine (H02846)

[References]
* Rumping L et al. Identification of a Loss-of-Function Mutation in the Context of Glutaminase Deficiency and Neonatal Epileptic Encephalopathy. JAMA Neurol 76:342-350 (2019) doi:10.1001/jamaneurol.2018.2941
* van Kuilenburg ABP et al. Glutaminase Deficiency Caused by Short Tandem Repeat Expansion in GLS. N Engl J Med 380:1433-1441 (2019) doi:10.1056/NEJMoa1806627
